Reaction: strychnine,[NADPH---hemoprotein reductase]:oxygen oxidoreductase (10-hydroxylating)
KEGG reaction R13338

Equation
Strychnine + [Reduced NADPH---hemoprotein reductase] + Oxygen <=> 10-Hydroxystrychnine + [Oxidized NADPH---hemoprotein reductase] + H2O

Compounds
* H2O (C00001, H2O)
* Oxygen (C00007, O2)
* [Reduced NADPH---hemoprotein reductase] (C03024)
* [Oxidized NADPH---hemoprotein reductase] (C03161)
* Strychnine (C06522, C21H22N2O2)
* 10-Hydroxystrychnine (C22929, C21H22N2O3)

Substrate-product pairs
* Strychnine / 10-Hydroxystrychnine (RC00490)

Pathways
* Indole alkaloid biosynthesis (map00901)
* Metabolic pathways (map01100)
* Biosynthesis of secondary metabolites (map01110)

Enzymes
* strychnine 10-hydroxylase (EC 1.14.14.189)

Orthologs
* strychnine 10-hydroxylase (K27786)

References
* Hong B et al. Biosynthesis of strychnine. Nature 607:617-622 (2022) PMID:35794473
